BDGT-1 (cpd47631) in ModelSEED biochemistry

formula C87H172O6, charge 0, mass 1314.312; SMILES CC1OCC[C@H](C)CCC[C@H](C)CCC[C@H](C)CCC[C@H](C)CC[C@@H](C)CCC[C@@H](C)CCC[C@@H](C)CCC[C@@H](C)CCO[C@H](CO)COCC[C@H](C)CCCC2CCC(C2)[C@H](C)CCC[C@H](C)CC[C@@H](C)CCC[C@@H](C)CCC[C@@H](C)CCC[C@@H](C)CCO[C@@H]1CO; InChIKey ARCVEOLFUXOLAV-TUIDTNPZSA-N

MetaCyc CPD-25332

Formed in:
- S-Adenosyl-L-methionine + GDGT-1 <=> S-Adenosyl-homocysteine + H+ + BDGT-1 (rxn59486)
Consumed in:
- S-Adenosyl-L-methionine + BDGT-1 <=> S-Adenosyl-homocysteine + H+ + PDGT-1 (rxn60249)